yaequinolone D + NADPH + H(+) = penigequinolone B + NADP(+) + H2O
Rhea reaction RHEA:74503

Participants:
- yaequinolone D: CHEBI:193558; formula C27H33NO7, charge 0; SMILES COc1ccc([C@@]2(O)c3c(ccc(/C=C/C4(C)CCC(C)(C)C(O)O4)c3O)NC(=O)[C@@H]2OC)cc1
- NADPH [NADPH(4−)]: CHEBI:57783; formula C21H26N7O17P3, charge -4; SMILES NC(=O)C1=CN([C@@H]2O[C@H](COP(=O)([O-])OP(=O)([O-])OC[C@H]3O[C@@H](n4cnc5c(N)ncnc54)[C@H](OP(=O)([O-])[O-])[C@@H]3O)[C@@H](O)[C@H]2O)C=CC1
- H(+) [hydron]: CHEBI:15378; formula H, charge 1; SMILES [H+]
- penigequinolone B: CHEBI:193560; formula C27H33NO6, charge 0; SMILES COc1ccc([C@@]2(O)c3c(ccc(/C=C/[C@@]4(C)CCC(C)(C)CO4)c3O)NC(=O)[C@@H]2OC)cc1
- NADP(+) [NADP(3−)]: CHEBI:58349; formula C21H25N7O17P3, charge -3; SMILES NC(=O)c1ccc[n+]([C@@H]2O[C@H](COP(=O)([O-])OP(=O)([O-])OC[C@H]3O[C@@H](n4cnc5c(N)ncnc54)[C@H](OP(=O)([O-])[O-])[C@@H]3O)[C@@H](O)[C@H]2O)c1
- H2O [water]: CHEBI:15377; formula H2O, charge 0; SMILES O
Reaction SMILES (left to right): COC1=CC=C([C@@]2(O)C3=C(C=CC(/C=C/C4(C)CCC(C)(C)C(O)O4)=C3O)NC(=O)[C@@H]2OC)C=C1.NC(=O)C1=CN([C@@H]2O[C@H](COP(=O)([O-])OP(=O)([O-])OC[C@H]3O[C@@H](N4C=NC5=C4N=CN=C5N)[C@H](OP(=O)([O-])[O-])[C@@H]3O)[C@@H](O)[C@H]2O)C=CC1.[H+]>>COC1=CC=C([C@@]2(O)C3=C(C=CC(/C=C/[C@@]4(C)CCC(C)(C)CO4)=C3O)NC(=O)[C@@H]2OC)C=C1.NC(=O)C1=CC=C[N+]([C@@H]2O[C@H](COP(=O)([O-])OP(=O)([O-])OC[C@H]3O[C@@H](N4C=NC5=C4N=CN=C5N)[C@H](OP(=O)([O-])[O-])[C@@H]3O)[C@@H](O)[C@H]2O)=C1.[H]O[H]
Status: approved, chemically balanced.
Cross-references: MetaCyc RXN-23358

Enzymes curated in Swiss-Prot (1 proteins, 1 organisms):
- Penicillium thymicola: penD, Short chain dehydrogenase penD (A0A1B2CTA9; physiological direction left-to-right; experimental; PMID:28114276)

Literature: PMID:28114276
